sotrastaurin
Homo sapiens, Comparative Toxicogenomics Database, MeSH C543528

Sotrastaurin results in decreased activity of protein:
- PRKCB (PMID 25634538)

Interactions in context:
- sotrastaurin inhibits the reaction [Raloxifene Hydrochloride results in decreased expression of AVP mRNA] (PMID 26200092)
- sotrastaurin inhibits the reaction [Selective Estrogen Receptor Modulators results in decreased expression of AVP mRNA] (PMID 26200092)
- sotrastaurin inhibits the reaction [Raloxifene Hydrochloride results in increased phosphorylation of MAPK1 protein] (PMID 26200092)
- sotrastaurin inhibits the reaction [Selective Estrogen Receptor Modulators results in increased phosphorylation of MAPK1 protein] (PMID 26200092)
- sotrastaurin inhibits the reaction [Raloxifene Hydrochloride results in increased phosphorylation of MAPK3 protein] (PMID 26200092)
- sotrastaurin inhibits the reaction [Selective Estrogen Receptor Modulators results in increased phosphorylation of MAPK3 protein] (PMID 26200092)
- sotrastaurin inhibits the reaction [Docetaxel results in increased phosphorylation of PRKCB protein] (PMID 25634538)

Effects on cell and tissue processes:
- sotrastaurin inhibits the reaction [Docetaxel results in increased positive regulation of apoptotic process], in Human Umbilical Vein Endothelial Cells (PMID 25634538)
- sotrastaurin inhibits the reaction [Docetaxel results in increased reactive oxygen species biosynthetic process], in Human Umbilical Vein Endothelial Cells (PMID 25634538)
